EC 1.1.1.50: 3alpha-hydroxysteroid 3-dehydrogenase (Si-specific) (BRENDA) (part 2 of 9)

Natural substrates and products (continued):
- 5alpha-pregnan-3,20-dione + NAD(P)H + H+ -> 5alpha-pregnane-3alpha-ol-20-one + NAD(P)+ (5alpha-dihydroprogesterone 3alpha-hydroxysteroid oxidoreductase activity, NADPH and NADH possible as cofactors); Digitalis purpurea [Seitz 1994]
- 5alpha-pregnan-3,20-dione + NAD(P)H + H+ <=> 5alpha-pregnane-3alpha-ol-20-one + NAD(P)+ (5alpha-dihydroprogesterone 3alpha-hydroxysteroid oxidoreductase activity, utilizing NADH as cofactor when of particulate origin and NADPH when of cytosolic origin); Rattus norvegicus [Li 1997, Krause 1980, Karavolas 1993, Bertics 1984]
- 5alpha-pregnan-3,20-dione + NAD(P)H + H+ <=> 5alpha-pregnane-3alpha-ol-20-one + NAD(P)+ (activity higher during lactation in female rats); Rattus norvegicus [Karavolas 1993]
- 5alpha-pregnan-3,20-dione + NADPH <=> 3alpha-hydroxy-5alpha-pregnan-20-one + NADP+; Rattus norvegicus [Li 1997, Krause 1980, Karavolas 1993]
- 5beta-pregnan-3,20-dione + NAD(P)H -> 3alpha-hydroxy-5beta-pregnan-20-one + NAD(P)+ (3alpha-hydroxysteroid-5beta-oxidoreductase activity); Digitalis lanata, Digitalis lanata VIII [Stuhlemmer 1996, Lindemann 1997]
- 5beta-pregnan-3,20-dione + NAD(P)H <=> 3alpha-hydroxy-5beta-pregnan-20-one + NAD(P)+ (3alpha-hydroxysteroid-5beta-oxidoreductase activity); Digitalis purpurea [Seitz 1994]
- 9-(phenylcarbonyl)-2,3,6,7-tetrahydro-1H,5H,11H-pyrano[2,3-f]pyrido[3,2,1-ij]quinolin-11-one + NADPH -> 9-[hydroxy(phenyl)methyl]-2,3,6,7-tetrahydro-1H,5H,11H-pyrano[2,3-f]pyrido[3,2,1-ij]quinolin-11-one + NADP+ (competitive substrate, fluorometric activity measurement in intact cells, overview); Homo sapiens [Yee 2006]
- a 3alpha-hydroxysteroid + NAD+ <=> a 3-oxosteroid + NADH + H+; Comamonas testosteroni, Comamonas testosteroni ATCC 11996, Pseudomonas aeruginosa [Yang 2015, Chen 2015]
- androsterone + NAD+ -> androstanedione + NADH + H+; Comamonas testosteroni [Hwang 2017]
- androsterone + NAD+ <=> 5alpha-androstan-3,17-dione + NADH + H+; Comamonas testosteroni [Hwang 2013]
- androsterone + NAD+ <=> 5alpha-androstane-3,17-dione + NADH; Comamonas testosteroni [Hwang 2005, Okochi 2006]
- androsterone + NAD+ <=> androstanedione + NADH; Comamonas testosteroni [Chang 2007]
- androsterone + NADP+ <=> 5alpha-androstane-3,17-dione + NADPH; Rattus norvegicus [Cooper 2007]
- dihydrotestosterone + NADPH -> androstanediol + NADP+ + H+; Rattus norvegicus [Guo 2017]
- pregn-4-en-3,20-dione + NADPH + H+ <=> 3alpha-hydroxypregn-4-en-20-one + NADP+ (progesterone; product: allopregnanolone); Rattus norvegicus, Rattus norvegicus Sprague-Dawley [Yunes 2015]
- tibolone + NADPH + H+ -> 3-hydroxytibolone + NADP+ (tibolone is used to treat climacteric symptoms and prevent osteoporosis, it exerts tissue-selective effects via site-specific metabolism into 3alpha- and 3beta-hydroxymetabolites and a DELTA4-isomer); Homo sapiens [Steckelbroeck 2006]

Substrates and products:
- AKR1C2 and AKR1C3 also possesse prostaglandin 9- and 11-reductase activities, EC 1.1.1.188 and EC 1.1.1.189, respectively, overview; Homo sapiens [Wang 2008]
- a saturated 4,5 double bound is essential for enzyme activity, 3-ketosteroids are not used as substrates; Homo sapiens [Iyer 1992]
- absolutely specific for 3alpha-hydroxy group of C19, C21 and C24 steroids; Pseudomonas putida, Mus musculus [Uwajima 1979, Hara 1988]
- acetophenone derivatives are reduced enantioselectively by rat liver 3alpha-HSD to give (S)-alcohols; Rattus norvegicus [Uwai 2008]
- acts faster on A/B cis hydroxysteroids than on A/B trans hydroxysteroids; Pseudomonas putida [Uwajima 1979]
- bifunctional enzyme also catalyzing the reaction of carbonyl reductase, EC 1.1.1.184; Comamonas testosteroni [Hwang 2005]
- broad steroid substrate and cofactor specificity, no 3-oxosteroid reduction of testosterone; Pseudomonas sp. [Ueda 2004b]
- can not catalyze conversion of 3alpha-androstanediol to 5alpha-dihydrotestosterone; Homo sapiens [Lin 1997]
- can not catalyze the dehydrogenation of 3beta-hydroxysteroids, epiandrosterone and 17beta-hydroxysteroids, i.e. testosterone and 17beta-estradiol; Bos taurus [Nanjo 1992]
- enzyme acts positional and stereospecific, structure-function relationship; Rattus norvegicus [Penning 2003]
- isozyme is positional- and stereospecific for the 3alpha-hydroxy steroid dehydrogenase reaction; Rattus norvegicus [Jin 2003]
- isozymes AKR1C1, AKR1C4, and AKR1C2 show broad enzyme specificities, overview; Homo sapiens [Usami 2002]
- isozymes display 3alpha-, 17beta-, and 20alpha-hydroxysteroid dehydrogenase activities to varying degrees, isozyme AKR1C4 shows the highest 3alpha-hydroxysteroid dehydrogenase activity of all isozymes, overview; Homo sapiens [Jin 2003]
- molecular docking experiments using the crystal structures of isozymes AKR1C1 and AKR1C2 reveal the structural basis for stereospecificity of the isozymes; Homo sapiens [Steckelbroeck 2004b]
- reduction of carbonyl compounds e.g. quinones, aliphatic-chain diketones, ketones; Mus musculus, Bos taurus [Hara 1988, Nanjo 1992]
- stereospecificity differs between the isozymes, the enzyme also exhibits in vitro 3alpha[17beta]-hydroxysteroid axidase activity with 3alpha-diol as the substrate; Homo sapiens [Steckelbroeck 2004a]
- structure-function relationship; Homo sapiens [Penning 2003]
- structure-function study, the isozymes provide 3alpha-, 17beta-, and 20alpha-hydroxysteroid oxidase activity as well as 3-, 17-, and 20-ketosteroid reductase activity in vitro; Homo sapiens [Penning 2004]
- substrate specificity of various isozymes; Rattus norvegicus [Ikeda 1984]
- substrate specificty, overview, recombinant AKR1C17 efficiently oxidizes 3alpha-hydroxysteroids and diverse bile acids using NAD+ as the preferred coenzyme, no activity with progesterone, cortisone, and aldosterone. The enzyme also reduces non-steroidal alpha-dicarbonyl compounds such as 9,10-phenanethrenequinone, isatin, 6-tert-butyl-2,3-epoxy-4-hydroxy-5-cyclohexen-1-one and diacetyl, but does not show significant activities towards 4-nitrobenzaldehyde and 4-nitroacetophenone; Rattus norvegicus [Sanai 2007]
- the enzyme catalyzes the reversible interconversion of hydroxyl and oxo groups at position 3 of the steroid nucleus; Pseudomonas sp. [Kataoka 2006]
- wild-type enzyme recognizes only the 3-keto function of steroids, while the substrate binding residue-mutant enzymes show a broader substrate specificity and broader reaction spectra, overview, structure-function study on the basis of the crystal structure, modeling; Rattus norvegicus [Heredia 2003]
- (2Z)-2-(5-hydroxy-4,6-dimethyl-2-oxo-1,2-dihydro-3H-indol-3-ylidene)-N,N-di(prop-2-en-1-yl)hydrazinecarbothioamide + NAD+ <=> ?; Homo sapiens [Rizner 2003]
- (2Z)-2-(5-hydroxy-4,6-dimethyl-2-oxo-1,2-dihydro-3H-indol-3-ylidene)-N,N-di(prop-2-en-1-yl)hydrazinecarbothioamide + NADP+ -> ?; Homo sapiens [Lin 1997]
- (2Z)-2-(5-hydroxy-4,6-dimethyl-2-oxo-1,2-dihydro-3H-indol-3-ylidene)-N,N-di(prop-2-en-1-yl)hydrazinecarbothioamide + NADP+ <=> ?; Homo sapiens [Rizner 2003]
- (5beta,20R)-20-hydroxypregnan-3-one + NADH + H+ -> ?; Rattus norvegicus [Sanai 2007]
- 1-acenaphthenol + NADP+ <=> ? (isozymes AKR1C1-AKR1C4); Homo sapiens [Penning 2004]
- 1-acenaphthenol + NADPH -> (not stated); Homo sapiens [Jin 2006]
- 1-acetophenone + NADPH -> 1-phenylethanol + NADP+; Rattus norvegicus [Uwai 2008]
- 1-indanol + NADP+ <=> ? (isozymes AKR1C1-AKR1C4); Homo sapiens [Penning 2004]
- 17beta-estradiol + NADP+ <=> estrone + NADPH; Homo sapiens [Penning 2004]
- 17beta-hydroxy-dihydrotestosterone + NAD+ <=> 5alpha-androstan-3,17-dione + NADH; Homo sapiens [Chetyrkin 2001]
- 2-decalol + NAD+ -> ? + NADH + H+; Comamonas testosteroni [Hwang 2017, Hwang 2019]
- 3-oxocholic acid + NADPH => 3alpha-hydroxycholic acid + NADP+ (reverse reaction rate negligible); Rattus norvegicus [Stolz 1987]
- 3alpha,12alpha-dihydroxy-5beta-cholanoyl glycine + NAD+ -> 12alpha-hydroxy-3-oxo-5beta-cholanoyl glycine + NADH; Eggerthella lenta [MacDonald 1977]
- 3alpha,17alpha,21-trihydroxy-5beta-pregnan-11,20-dione + NADP+ <=> 17alpha,21-dihydroxy-5beta-pregnan-3,11,20-trione + NADPH; Mus musculus [Hara 1988]
- 3alpha,17beta-androstene-3,17-diol + NAD(P)+ -> dihydrotestosterone + NAD(P)H + H+; Mus musculus [Hidai 2009]
- 3alpha,21-dihydroxy-5beta-pregnan-20-one + NADP+ <=> 21-hydroxy-5beta-pregnan-3,20-dione + NADPH; Mus musculus [Hara 1988]
- 3alpha,5alpha,20alpha-trihydroxyprogesterone + NADP+ <=> 5alpha,20alpha-dihydroxyprogesterone-3-one + NADPH + H+; Rattus norvegicus [Gao 2002]
- 3alpha,5alpha-allopregnenolone + NAD(P)+ <=> 5alpha-dihydroprogesterone + NAD(P)H (i.e. 3alpha,5alpha-tetrahydroprogesterone or 3alpha,5alpha-THP); Rattus norvegicus [Meyer 2008]
- 3alpha,7alpha,12alpha-trihydroxy-5beta-cholanoyl glycine + NAD+ -> 7alpha,12alpha-dihydroxy-5beta-cholan-3-one-24-oyl glycine + NADH; Eggerthella lenta, Pseudomonas putida [MacDonald 1977, Adachi 1997]
- 3alpha,7alpha-dihydroxy-5beta-cholanoyl glycine + NAD+ -> 7alpha-hydroxy-3-oxo-5beta-cholanoyl glycine + NADH; Eggerthella lenta [MacDonald 1977]
- 3alpha-adiol + NAD(P)+ <=> dihydrotestosterone + NAD(P)H; Homo sapiens, Rattus norvegicus [Biswas 1997]
- 3alpha-androstanediol + NAD+ <=> 5alpha-dihydrotestosterone + NADH (oxidation utilizing NAD+ as a cofactor is the preferred reaction in vitro); Homo sapiens [Rizner 2003]
- 3alpha-hydroxy-12-oxo-9,11-cholenic acid + NADP+ -> 3,12-dioxo-9,11-cholenic acid + NADPH; Pseudomonas putida [Uwajima 1979]
- 3alpha-hydroxy-5alpha-pregnan-20-one + NADP+ -> 5alpha-pregnan-3,20-dione + NADPH; Rattus norvegicus [Nimrod 1975]
- 3alpha-hydroxy-5beta-androstan-17-one + NADP+ <=> 5beta-androstan-3,17-dione + NADPH; Eggerthella lenta, Mus musculus, Bos taurus [MacDonald 1977, Hara 1988, Nanjo 1992]
- 3alpha-hydroxy-5beta-pregnan-20-one + NADP+ <=> 5beta-pregnan-3,20-dione + NADPH; Mus musculus, Digitalis purpurea [Hara 1988, Seitz 1994]
- 3alpha-hydroxy-5beta-pregnan-20-one + NADP+ <=> 5beta-pregnan-3,20-dione + NADPH (inhibition by Mg2+ only in oxidative direction); Digitalis lanata [Stuhlemmer 1996]
- 3alpha-hydroxytibolone + NAD+ <=> tibolone + NADH (isozymes AKR1C2 and AKR1C4, no activity with isozyme AKR1C1); Homo sapiens [Steckelbroeck 2004b]
- 3alpha-tetrahydroprogesterone + NADH <=> 5alpha-dihydroprogesterone + NAD+; Homo sapiens [Chetyrkin 2001]
- 3beta-hydroxytibolone + NAD+ <=> tibolone + NADH (isozymes AKR1C2, AKR1C1, and AKR1C4); Homo sapiens [Steckelbroeck 2004b]
- 4'-methoxyacetophenone + NADPH + H+ -> 1-(4-methoxyphenyl)ethanol + NADP+; Rattus norvegicus [Uwai 2008]
- 4'-methoxyacetophenone + NADPH + H+ -> 1-(4-methoxyphenyl)ethanol + NADP+ (product: R,S-enantiomeric product); Rattus norvegicus [Uwai 2008]
- 4-androsten-3alpha-ol-17-one + NADH + H+ <=> 4-androsten-3alpha,17beta-diol + NAD+ (AKR1C17); Rattus norvegicus [Sanai 2007]
- 4-androstene-3,17-dione + NADH + H+ <=> 4-androsten-3alpha-ol-17-one + NAD+ (low activity); Rattus norvegicus [Sanai 2007]
- 4-bromoacetophenone + NADPH + H+ -> 1-(4-bromophenyl)ethanol + NADP+; Rattus norvegicus [Uwai 2008]
- 4-cyanoacetophenone + NADPH + H+ -> 1-(4-cyanophenyl)ethanol + NADP+; Rattus norvegicus [Uwai 2008]
- 4-methylacetophenone + NADPH + H+ -> 1-(4-methylphenyl)ethanol + NADP+ (product: R,S-enantiomeric product); Rattus norvegicus [Uwai 2008]
- 4-nitroacetophenone + NADPH + H+ -> 1-(4-nitrophenyl)ethanol + NADP+; Mus musculus, Rattus norvegicus [Hara 1988, Uwai 2008]
- 4-pregnen-3alpha,20beta-diol + NAD+ -> (20beta)-20-hydroxypregn-4-en-3-one + NADH + H+; Homo sapiens [Steckelbroeck 2004a]
- 5alpha-androstan-3,17-dione + NADH + H+ -> androsterone + NAD+; Comamonas testosteroni [Chang 2010]
- 5alpha-androstan-3,17-dione + NADPH + H+ <=> 3alpha-hydroxy-5alpha-androstan-17-one + NADP+; Bos taurus [Nanjo 1992]
- 5alpha-androstan-3alpha,17beta-diol + NAD(P)+ -> 17beta-hydroxy-5alpha-androstan-3-one + NADPH; Rattus norvegicus [Campbell 1990]
- 5alpha-androstan-3alpha,17beta-diol + NAD(P)+ <=> 17beta-hydroxy-5alpha-androstan-3-one + NADPH; Eggerthella lenta, Mus musculus, Homo sapiens [MacDonald 1977, Hara 1988, Chetyrkin 2001, Lin 1997]
- 5alpha-androstan-3alpha,17beta-diol + NAD(P)H <=> 5alpha-dihydrotestosterone + NAD(P)+; Homo sapiens [Chetyrkin 2001, Lin 1997]
- 5alpha-androstan-3alpha-ol-17-one + NADH + H+ <=> 5beta-androstan-3alpha,17beta-diol + NAD+; Rattus norvegicus [Sanai 2007]
- 5alpha-androstane-3,17-dione + NADH + H+ -> androsterone + NAD+; Comamonas testosteroni [Chang 2009]
- 5alpha-androstane-3,17-dione + NADH <=> 5alpha-androstan-3alpha-ol-17-one + NAD+ (low activity; product: AKR1C9); Rattus norvegicus [Sanai 2007]
- 5alpha-dihydrocortisol + NADPH -> 3alpha,5alpha-tetrahydrocortisol + NADP+; Homo sapiens [Iyer 1992]
- 5alpha-dihydroprogesterone + 2 NADPH + 2 H+ <=> pregnan-3alpha,20beta-diol + 2 NADP+ (isozyme AKR1C2 acts 3alpha-specific on 5alpha-DHT, preferred substrate); Homo sapiens [Steckelbroeck 2004b]
- 5alpha-dihydroprogesterone + 2 NADPH + 2 H+ <=> pregnan-3alpha,20beta-diol + 2 NADP+ (preferred substrate for isozyme AKR1C4, while isozymes AKR1C1-3 show only low activity); Homo sapiens [Jin 2003]
- 5alpha-dihydroprogesterone + 2 NADPH + 2 H+ => pregnan-3alpha,20beta-diol + 2 NADP+; Homo sapiens [Penning 2004]
- 5alpha-dihydroprogesterone + NADPH + H* -> 3alpha,5alpha-3-hydroxypregnan-20-one + 5alpha,20alpha-tetrahydroprogesterone + NADP+; Homo sapiens [Trauger 2002]
- 5alpha-dihydroprogesterone + NADPH + H+ -> 3alpha,5alpha-3-hydroxypregnan-20-one + NADP+; Rattus norvegicus [Penning 2003]
- 5alpha-dihydroprogesterone + NADPH + H+ -> 5alpha-hydroxy-pregnan-20-one + NADP+ (isozyme AKR1C2); Homo sapiens [Usami 2002]
- 5alpha-dihydroprogesterone + NADPH + H+ <=> (3alpha,5alpha)-3-hydroxypregnan-20-one + NADP+ (isozymes AKR1C1-AKR1C4); Homo sapiens [Penning 2004]
- 5alpha-dihydroprogesterone + NADPH + H+ <=> 3alpha,5alpha-3-hydroxypregnan-20-one + NADP+; Homo sapiens [Penning 2004]
- 5alpha-dihydroprogesterone + NADPH + H+ <=> 3alpha,5alpha-3-hydroxypregnan-20-one + NADP+ (type 3 isozyme AKR1C2); Homo sapiens [Penning 2003]
- 5alpha-dihydroprogesterone + NADPH + H+ => 3alpha,5alpha-3-hydroxypregnan-20-one + NADP+ (type 2 isozyme AKR1C3 catalyzes the forward reaction, type 3 isozyme AKR1C2 catalyzes the reverse reaction); Homo sapiens [Penning 2003]
- 5alpha-dihydrotestosterone + NAD(P)H + H+ -> (3beta,5alpha,17beta)-androstane-3,17-diol + NAD(P)+; Homo sapiens [Iyer 1992]
- 5alpha-dihydrotestosterone + NAD(P)H + H+ -> 5alpha-androstan-3alpha,17beta-diol + NAD(P)+; Homo sapiens [Iyer 1992]
- 5alpha-dihydrotestosterone + NAD(P)H + H+ <=> (3beta,5alpha,17beta)-androstane-3,17-diol + NAD(P)+; Homo sapiens, Rattus norvegicus, Comamonas testosteroni [Biswas 1997, Chetyrkin 2001, Maser 2000, Lin 1997]
- 5alpha-dihydrotestosterone + NAD(P)H + H+ <=> (3beta,5alpha,17beta)-androstane-3,17-diol + NAD(P)+ (i.e. 5alpha-androstan-17beta-ol-3-one); Pseudomonas putida, Rattus norvegicus, Canis lupus familiaris [Uwajima 1979, Penning 1985, Hastings 1981, Jacobi 1977, Inano 1977, Golf 1976]
- 5alpha-dihydrotestosterone + NAD(P)H + H+ <=> 5alpha-androstan-3alpha,17beta-diol + NAD(P)+; Homo sapiens, Rattus norvegicus, Comamonas testosteroni [Biswas 1997, Chetyrkin 2001, Maser 2000, Lin 1997, Zhu 2001]
- 5alpha-dihydrotestosterone + NAD(P)H + H+ <=> 5alpha-androstan-3alpha,17beta-diol + NAD(P)+ (i.e. 5alpha-androstan-17beta-ol-3-one); Pseudomonas putida, Rattus norvegicus, Canis lupus familiaris [Uwajima 1979, Penning 1985, Hastings 1981, Jacobi 1977, Inano 1977, Golf 1976]
- 5alpha-dihydrotestosterone + NADH -> ? (low activity); Rattus norvegicus [Sanai 2007]
- 5alpha-dihydrotestosterone + NADPH + H+ -> 5alpha-androstan-3alpha,17beta-diol + NADP+ (i.e. DHT); Homo sapiens [Yee 2006]
- 5alpha-dihydrotestosterone + NADPH + H+ i.e. DHT; products: 5alpha-androstan-3alpha,17beta-diol + NADP+; Homo sapiens [Jin 2006]
- 5alpha-dihydrotestosterone + NADPH + H+ inactivation of the potent androgen in human prostate; products: 5alpha-androstan-3alpha,17beta-diol + NADP+; Homo sapiens [Jin 2006]
- 5alpha-dihydrotestosterone + NADPH -> 5alpha-androstane-3alpha,17beta-diol + NADP+ (i.e. DHT or 5alpha-androstane-17beta-ol-3-one, the reduction reaction is slightly preferred by the wild-type enzyme, which is determined by residue Arg276; product: i.e. 5alpha-androstane-3alpha,17beta-diol); Rattus norvegicus [Papari-Zareei 2006]
- 5alpha-pregnan-3,20-dione + NAD(P)H -> 3alpha-hydroxy-5alpha-pregnan-20-one + NAD(P)+; Homo sapiens, Rattus norvegicus [Jin 2001, Karavolas 1993]
- 5alpha-pregnan-3,20-dione + NAD(P)H -> 3alpha-hydroxy-5alpha-pregnan-20-one + NAD(P)+ (5alpha-dihydroprogesterone 3alpha-hydroxysteroid oxidoreductase activity, utilizing NADH as cofactor when of particulate origin and NADPH when of cytosolic origin); Rattus norvegicus [Li 1997, Krause 1980]
- 5alpha-pregnan-3,20-dione + NAD(P)H <=> 3alpha-hydroxy-5alpha-pregnan-20-one + NAD(P)+; Rattus norvegicus [Campbell 1990]
- 5alpha-pregnan-3,20-dione + NADPH -> 3alpha-hydroxy-5alpha-pregnan-20-one + NADP+; Rattus norvegicus [Li 1997, Krause 1980, Karavolas 1993]
- 5alpha-pregnane-20alpha-ol-3-one + NADH -> 5alpha-pregnane-3,20alpha-diol + NAD+; Rattus norvegicus [Sanai 2007]
- 5alpha-pregnane-3,20-dione + NADH <=> 5alpha-pregnan-3alpha-ol-20-one + NAD+ (low activity); Rattus norvegicus [Sanai 2007]
- 5beta-androstan-3,17-dione + NAD(P)H -> 5beta-androstan-17one-3-ol + NAD(P)+; Gallus gallus [Sugimoto 1990, Morikawa 1990]
- 5beta-androstan-3,17-dione + NAD(P)H <=> 5beta-androstan-17one-3-ol + NAD(P)+; Comamonas testosteroni, Homo sapiens [Maser 2000, Lin 1997]
- 5beta-androstan-3,17-dione + NADPH <=> 5beta-androstan-3alpha,17alpha-diol + NADP+; Bos taurus [Nanjo 1992]
- 5beta-androstan-3alpha,17beta-diol + NADP+ <=> 17beta-hydroxy-5beta-androstan-3-one + NADPH; Eggerthella lenta, Mus musculus, Homo sapiens [MacDonald 1977, Hara 1988, Lin 1997]
- 5beta-androstan-3alpha-ol-17-one + NADH <=> 5beta-androstane-3alpha,17beta-diol + NAD+; Rattus norvegicus [Sanai 2007]
- 5beta-androstan-3alpha-ol-17-one + NADPH <=> 5beta-androstan-3alpha,17alpha-diol + NADP+; Bos taurus [Nanjo 1992]
- 5beta-androstane-3,17-dione + NADH + H+ -> 5beta-androstan-3alpha-ol-17-one + NAD+; Comamonas testosteroni [Chang 2010]
- 5beta-androstane-3,17-dione + NADH <=> 5beta-androstan-3alpha-ol-17-one + NAD+; Rattus norvegicus [Sanai 2007]
- 5beta-dihydrocortisol + NADPH -> 3alpha,5beta-tetrahydrocortisol + NADP+; Homo sapiens [Iyer 1992]
- 5beta-dihydroprogesterone + NADPH + H+ -> 3alpha,5beta-3-hydroxypregnan-20-one + NADP+ (preferred substrate); Homo sapiens [Trauger 2002]
- 5beta-dihydroprogesterone + NADPH -> ? (isozyme AKR1C1 and AKR1C2); Homo sapiens [Usami 2002]
- 5beta-dihydrotestosterone + NAD(P)H -> 5beta-androstan-3alpha,17beta-diol + NAD(P)+; Rattus norvegicus, Homo sapiens [Hastings 1981, Golf 1976, Biswas 1997, Iyer 1992]
- 5beta-dihydrotestosterone + NAD(P)H <=> 5beta-androstan-3alpha,17beta-diol + NAD(P)+ (NADH-linked, particulate enzyme prefers oxidative reaction, while the NADPH-linked, cytosolic enzyme prefers the reductive reaction); Rattus norvegicus [Li 1997]
- 5beta-pregnan-3,20-dione + NAD(P)H <=> 3alpha-hydroxy-5beta-pregnan-20-one + NAD(P)+ (3alpha-hydroxysteroid-5beta-oxidoreductase activity); Digitalis lanata [Stuhlemmer 1996]
- 5beta-pregnane-20alpha-ol-3-one + NADH + H+ -> 5beta-pregnane-3,20alpha-diol + NAD+; Rattus norvegicus [Sanai 2007]
- 5beta-pregnane-3,20-dione + NADH + H+ <=> 5beta-pregnan-3alpha-ol-20-one + NAD+; Digitalis purpurea, Rattus norvegicus [Seitz 1994, Sanai 2007]
- 6-ketolithocholate + NAD+ <=> 5beta-cholan-3,6-dione-24-oic acid + NADH; Pseudomonas putida [Adachi 1997]
- 6-tert-butyl-2,3-epoxy-4-hydroxy-5-cyclohexen-1-one + NADH -> ? (the enzyme produces both R- and S-form products in a ratio of 2.3 : 1); Rattus norvegicus [Sanai 2007]
- 9,10-phenanthrenequinone + NADH -> ?; Rattus norvegicus [Sanai 2007]
- 9,10-phenanthrenequinone + NADPH -> ?; Homo sapiens, Bos taurus [Lin 1997, Nanjo 1992]
- 9-(phenylcarbonyl)-2,3,6,7-tetrahydro-1H,5H,11H-pyrano[2,3-f]pyrido[3,2,1-ij]quinolin-11-one + NADPH -> 9-[hydroxy(phenyl)methyl]-2,3,6,7-tetrahydro-1H,5H,11H-pyrano[2,3-f]pyrido[3,2,1-ij]quinolin-11-one + NADP+ (competitive substrate); Homo sapiens [Yee 2006]
- androstenol + NAD+ -> ? + NADH + H+; Comamonas testosteroni [Hwang 2017]
- androsterone + NAD(P)+ -> 5alpha-androstan-3,17-dione + NAD(P)H; Pseudomonas putida [Adachi 1997]
- androsterone + NAD(P)+ <=> 5alpha-androstan-3,17-dione + NAD(P)H; Homo sapiens, Rattus norvegicus, Comamonas testosteroni, Bos taurus [Biswas 1997, Chetyrkin 2001, Maser 2000, Lin 1997, Nanjo 1992]
- androsterone + NAD(P)+ <=> 5alpha-androstan-3,17-dione + NAD(P)H (i.e. 3alpha-hydroxy-5alpha-androstan-17-one); Eggerthella lenta, Pseudomonas putida, Rattus norvegicus, Mus musculus, Comamonas testosteroni [MacDonald 1977, Uwajima 1979, Ikeda 1984, Hara 1988, Nimrod 1975, Skalhegg 1975, Jarabak 1960]
- androsterone + NAD+ -> 5alpha-androstan-3,17-dione + NADH + H+; Comamonas testosteroni [Hwang 2009, Chang 2009]
- androsterone + NAD+ -> 5alpha-androstane-3,17-dione + NADH; Pseudomonas sp. [Ueda 2004b]
- androsterone + NAD+ -> 5alpha-androstane-3,17-dione + NADH + H+; Comamonas testosteroni [Hwang 2009]
- androsterone + NAD+ -> androstanedione + NADH; Comamonas testosteroni [Maser 2000]
- androsterone + NAD+ -> androstanedione + NADH + H+ (the enzyme uses remote binding interactions to accelerate the reaction of androsterone with NAD+. The remote non-reacting sites of androsterone may induce a conformational change of the substrate binding loop with an entropic cost for better interaction with the transition state to decrease the enthalpy of activation, significantly increasing catalytic efficiency); Comamonas testosteroni [Hwang 2019]

References:
[MacDonald 1977] MacDonald, I.A.; Mahony, D.E.; Jellet, J.F.; Meier, C.E. NAD-dependent 3alpha- and 12alpha-hydroxysteroid dehydrogenase activities from Eubacterium lentum ATCC no. 25559 (1977), Biochim. Biophys. Acta, 489, 466-476.
[Uwajima 1979] Uwajima, T.; Terada, O. Properties of crystalline 3alpha-hydroxysteroid dehydrogenase from Pseudomonas putida (1979), Agric. Biol. Chem., 43, 1521-1528.
[Penning 1985] Penning, T.M.; Sharp, R.B.; Krieger, N.R. Purification and properties of 3alpha-hydroxysteroid dehydrogenase from rat brain cytosol. Inhibition by nonsteroidal anti-inflammatory drugs and progestins (1985), J. Biol. Chem., 260, 15266-15272.
[Ikeda 1984] Ikeda, M.; Hattori, H.; Ikeda, N.; Hayakawa, S.; Ohmori, S. Purification and characterization of the multiple forms of 3alpha-hydroxysteroid dehydrogenase in rat liver cytosol (1984), Hoppe-Seyler's Z. Physiol. Chem., 365, 377-391.
[Hara 1988] Hara, A.; Inoue, Y.; Nakagawa, M.; Naganeo, F.; Sawada, H. Purification and characterization of NADP+-dependent 3alpha-hydroxysteroid dehydrogenase from mouse liver cytosol (1988), J. Biochem., 103, 1027-1034.
[Hastings 1981] Hastings, C.; Hansson, V. Kinetic properties of the soluble 3alpha-hydroxysteroid dehydrogenase from rat testis and epididymis (1981), J. Steroid Biochem., 14, 705-711.
[Jacobi 1977] Jacobi, G.H.; Moore, R.J.; Wilson, J.D. Characterization of the 3alpha-hydroxysteroid dehydrogenase of dog prostate (1977), J. Steroid Biochem., 8, 719-723.
[Nimrod 1975] Nimrod, A.; Lamprecht, S.A.; Lindner, H.R. Separation and characterization of two 3-hydroxysteroid oxidoreductases from the soluble fraction of rat ovarian cells (1975), J. Steroid Biochem., 6, 1205-1209.
[Inano 1977] Inano, H.; Hayashi, S.; Tamaoki, B. Prostate 3alpha-hydroxysteroid dehydrogenase: its partial purification and properties (1977), J. Steroid Biochem., 8, 41-46.
[Golf 1976] Golf, S.W.; Graef, V.; Nowotny, E. Solubilization and purification of a 3alpha-hydroxysteroid dehydrogenase in rat liver microsomes (1976), Hoppe-Seyler's Z. Physiol. Chem., 357, 35-40.
[Skalhegg 1975] Skalhegg, B.A. 3alpha-Hydroxysteroid dehydrogenase from Pseudomonas testosteroni: kinetic properties with NAD and its thionicotinamide analogue (1975), Eur. J. Biochem., 50, 603-609.
[Jarabak 1960] Jarabak, J.; Talalay, P. Stereospecificity of hydrogen transfer by pyridine nucleotide-linked hydroxysteroid dehydrogenase (1960), J. Biol. Chem., 235, 2147-2151.
[Biswas 1997] Biswas, M.G.; Russel, D.W. Expression cloning and characterization of oxidative 17beta- and 3alpha-hydroxysteroid dehydrogenase from rat and human prostate (1997), J. Biol. Chem., 272, 15959-15966.
[Chetyrkin 2001] Chetyrkin, S.V.; Belyaeva, O.V.; Gough, W.H.; Kedishvili, N.Y. Characterization of a novel type of human microsomal 3alpha-hydroxysteroid dehydrogenase (2001), J. Biol. Chem., 276, 22278-22286.
[Campbell 1990] Campbell, J.S.; Karavolas, H.J. Purification of the NADPH:5alpha-dihydroxyprogesterone 3alpha-hydroxysteroid oxidoreductase from female rat pituitary cytosol (1990), J. Steroid Biochem. Mol. Biol., 37, 215-222.
[Iyer 1992] Iyer, R.B.; Binstock, J.M.; Schwartz, I.S.; Gordon, G.G.; Weinstein, B.I.; Southern, A.L. Purification and properties of human hepatic 3alpha-hydroxysteroid dehydrogenase (1992), J. Steroid Biochem. Mol. Biol., 43, 343-349.
[Maser 2000] Maser, E.; Mobus, E.; Xiong, G. Functional expression, purification, and characterization of 3alpha-hydroxysteroid dehydrogenase/Carbonyl reductase from Comamonas testosteroni (2000), Biochem. Biophys. Res. Commun., 272, 622-628.
[Lin 1997] Lin, H.K.; Jez, J.M.; Schlegel, B.P.; Peehl, D.M.; Pachter, J.A.; Penning, T.M. Expression and characterization of recombinant type 2: 3alpha-hydroxysteroid dehydrogenase (HSD) from human prostate: demonstration of bifunctional 3alpha/17beta-HSD activity and cellular distribution (1997), Mol. Endocrinol., 11, 1971-1984.
[Adachi 1997] Adachi, O.; Toyama, H.; Matsushita, K. Purification and properties of 3alpha-hydroxysteroid dehydrogenase from Pseudomonas putida (1997), Biosci. Biotechnol. Biochem., 61, 131-137.
[Nanjo 1992] Nanjo, H.; Terada, T.; Umemura, T.; Nishinaka, T.; Mizoguchi, T.; Nishihara, T. Characterization of bovine liver cytosolic 3alpha-hydroxysteroid dehydrogenase and its aldo-keto reductase activity (1992), Int. J. Biochem., 24, 815-820.
[Jin 2001] Jin, Y.; Stayrook, S.E.; Albert, J.H.; Palackal, N.T.; Penning, T.M.; Lewis, M. Crystal structure of human type III 3alpha-hydroxysteroid dehydrogenase/bile acid binding protein complexed with NADP(+) and ursodeoxycholate (2001), Biochemistry, 40, 10161-10168.
[Zhu 2001] Zhu, D.W.; Cantin, L.; Nahoum, V.; Rehse, P.; Luu-The, V.; Labrie, F.; Breton, R.; Lin S.X. Crystallization and preliminary X-ray crystallographic analysis of the human type 3 3alpha-hydroxysteroid dehydrogenase at 1.8 A resolution (2001), Acta Crystallogr. Sect. D, 57, 589-591.
[Sugimoto 1990] Sugimoto, Y.; Ohta, Y.; Morikawa, T.; Yamashita, T.; Yoshida, M.; Tamaoki, B. In vitro metabolism of testosterone on hepatic tissue of chicken (Gallus domesticus) (1990), J. Steroid Biochem., 35, 271-279.
[Stolz 1987] Stolz, A.; Takikawa, H.; Sugiyama, Y.; Kuhlenkamp, J.; Kaplowitz, N. 3alpha-hydroxysteroid dehydrogenase activity of the Y'bile acid binders in rat liver cytosol. Identification, kinetics, and physiologic significance (1987), J. Clin. Invest., 79, 427-434.
[Li 1997] Li, X.; Bertics, P.J.; Karavolas, H.J. Regional distribution of cytosolic and particulate 5alpha-dihydroprogesterone 3alpha-hydroxysteroid oxidoreductases in female rat brain (1997), J. Steroid Biochem. Mol. Biol., 60, 311-318.
[Krause 1980] Krause, J.E.; Karavolas, H.J. Subcellular location of hypothalamic progesterone metabolizing enzymes and evidence for distinct NADH- and NADPH-linked 3alpha-hydroxysteroid oxidoreductase activities (1980), J. Steroid Biochem., 13, 271-280.
[Karavolas 1993] Karavolas, H.J.; Hodges, D.R. Changes in pituitary, hypothalamic and brain progestin-metabolizing enzyme activities during lactation (1993), J. Steroid Biochem. Mol. Biol., 44, 299-303.
[Seitz 1994] Seitz, H.U.; Gaertner, D.E. Enzymes in cardenolide-accumulating shoot cultures of Digitalis purpurea (1994), Plant Cell Tissue Organ Cult., 38, 337-344.
[Bertics 1984] Bertics, P.J.; Edman, C.F.; Karavolas, H.J. Potent inhibition of the hypothalamic progesterone 5alpha-reductase by a 5alpha-dihydroprogesterone analog (1984), J. Biol. Chem., 259, 107-111.
[Stuhlemmer 1996] Stuhlemmer, U.; Kreis, W. Cardenolide formation and activity of pregnane-modifying enzymes in cell suspension cultures, shoot cultures and leaves of Digitalis lanata (1996), Plant Physiol. Biochem., 34, 85-91.
[Lindemann 1997] Lindemann, P.; Luckner, M. Biosynthesis of pregnane derivatives in somatic embryos of Digitalis lanata (1997), Phytochemistry, 46, 507-513.
[Morikawa 1990] Morikawa, T.; Tamaoki, B. Purification and characterization of 3alpha-hydroxysteroid dehydrogenase from chicken hepatic cytosol (1990), J. Steroid Biochem. Mol. Biol., 37, 569-574.
[Trauger 2002] Trauger, J.W.; Jiang, A.; Stearns, B.A.; LoGrasso, P.V. Kinetics of allopregnanolone formation catalyzed by human 3alpha-hydroxysteroid dehydrogenase type III (AKR1C2) (2002), Biochemistry, 41, 13451-13459.
[Usami 2002] Usami, N.; Yamamoto, T.; Shintani, S.; Ishikura, S.; Higaki, Y.; Katagiri, Y.; Hara, A. Substrate specificity of human 3(20)alpha-hydroxysteroid dehydrogenase for neurosteroids and its inhibition by benzodiazepines (2002), Biol. Pharm. Bull., 25, 441-445.
[Jin 2003] Jin, Y.; Cooper, W.C.; Penning, T.M. Examination of the differences in structure-function of human and rat 3alpha-hydroxysteroid dehydrogenase (2003), Chem. Biol. Interact., 143-144, 383-392.
[Heredia 2003] Heredia, V.V.; Kruger, R.G.; Penning, T.M. Steroid-binding site residues dictate optimal substrate positioning in rat 3alpha-hydroxysteroid dehydrogenase (3alpha-HSD or AKR1C9) (2003), Chem. Biol. Interact., 143-144, 393-400.
[Rizner 2003] Rizner, T.L.; Lin, H.K.; Peehl, D.M.; Steckelbroeck, S.; Bauman, D.R.; Penning, T.M. Human type 3 3alpha-hydroxysteroid dehydrogenase (aldo-keto reductase 1C2) and androgen metabolism in prostate cells (2003), Endocrinology, 144, 2922-2932.
[Steckelbroeck 2004a] Steckelbroeck, S.; Jin, Y.; Gopishetty, S.; Oyesanmi, B.; Penning, T.M. Human cytosolic 3alpha-hydroxysteroid dehydrogenases of the aldo-keto reductase superfamily display significant 3beta-hydroxysteroid dehydrogenase activity: implications for steroid hormone metabolism and action (2004), J. Biol. Chem., 279, 10784-10795.
[Ueda 2004b] Ueda, S.; Oda, M.; Imamura, S.; Ohnishi, M. Steady-state kinetic properties of 3alpha-hydroxysteroid dehydrogenase from Pseudomonas sp. B-0831: Steroid substrate specificity and nucleotide cofactor dependency (2004), J. Biol. Macromol., 4, 23-28.
[Gao 2002] Gao, C.Q.; Dhooge, W.S.; Kaufman, J.M.; Weyne, J.J.; Eechaute, W.P. Hypothalamic 5alpha-reductase and 3alpha-oxidoreductase activity in the male rat (2002), J. Steroid Biochem. Mol. Biol., 80, 91-98.
[Penning 2003] Penning, T.M.; Jin, Y.; Heredia, V.V.; Lewis, M. Structure-function relationships in 3alpha-hydroxysteroid dehydrogenases: a comparison of the rat and human isoforms (2003), J. Steroid Biochem. Mol. Biol., 85, 247-255.
[Penning 2004] Penning, T.M.; Jin, Y.; Steckelbroeck, S.; Lanisnik Rizner, T.; Lewis, M. Structure-function of human 3alpha-hydroxysteroid dehydrogenases: genes and proteins (2004), Mol. Cell. Endocrinol., 215, 63-72.
[Steckelbroeck 2004b] Steckelbroeck, S.; Jin, Y.; Oyesanmi, B.; Kloosterboer, H.J.; Penning, T.M. Tibolone is metabolized by the 3alpha/3beta-hydroxysteroid dehydrogenase activities of the four human isozymes of the aldo-keto reductase 1C subfamily: Inversion of stereospecificity with a DELTA5(10)-3-ketosteroid (2004), Mol. Pharmacol., 66, 1702-1711.
[Hwang 2005] Hwang, C.; Chang, Y.; Hsu, C.; Hsu, H.; Li, C.; Pon, H. Mechanistic roles of Ser-114, Tyr-155, and Lys-159 in 3alpha-hydroxysteroid dehydrogenase/carbonyl reductase from Comamonas testosteroni (2005), J. Biol. Chem., 280, 3522-3528.
[Kataoka 2006] Kataoka, S.; Nakamura, S.; Ohkubo, T.; Ueda, S.; Uchiyama, S.; Kobayashi, Y.; Oda, M. Crystallization and preliminary X-ray analysis of the complex of NADH and 3alpha-hydroxysteroid dehydrogenase from Pseudomonas sp. B-0831 (2006), Acta Crystallogr. Sect. F, 62, 569-571.
[Jin 2006] Jin, Y.; Penning, T.M. Multiple steps determine the overall rate of the reduction of 5alpha-dihydrotestosterone catalyzed by human type 3 3alpha-hydroxysteroid dehydrogenase: implications for the elimination of androgens (2006), Biochemistry, 45, 13054-13063.
[Papari-Zareei 2006] Papari-Zareei, M.; Brandmaier, A.; Auchus, R.J. Arginine 276 controls the directional preference of AKR1C9 (rat liver 3alpha-hydroxysteroid dehydrogenase) in human embryonic kidney 293 cells (2006), Endocrinology, 147, 1591-1597.
[Okochi 2006] Okochi, M.; Nakagawa, I.; Kobayashi, T.; Hayashi, S.; Furusaki, S.; Honda, H. Enhanced activity of 3alpha-hydroxysteroid dehydrogenase by addition of the co-solvent 1-butyl-3-methylimidazolium (l)-lactate in aqueous phase of biphasic systems for reductive production of steroids (2006), J. Biotechnol., 128, 376-382.
[Steckelbroeck 2006] Steckelbroeck, S.; Oyesanmi, B.; Jin, Y.; Lee, S.H.; Kloosterboer, H.J.; Penning, T.M. Tibolone metabolism in human liver is catalyzed by 3alpha/3beta-hydroxysteroid dehydrogenase activities of the four isoforms of the aldo-keto reductase (AKR)1C subfamily (2006), J. Pharmacol. Exp. Ther., 316, 1300-1309.
[Yee 2006] Yee, D.J.; Balsanek, V.; Bauman, D.R.; Penning, T.M.; Sames, D. Fluorogenic metabolic probes for direct activity readout of redox enzymes: Selective measurement of human AKR1C2 in living cells (2006), Proc. Natl. Acad. Sci. USA, 103, 13304-13309.
[Sanai 2007] Sanai, M.; Endo, S.; Matsunaga, T.; Ishikura, S.; Tajima, K.; El-Kabbani, O.; Hara, A. Rat NAD+-dependent 3alpha-hydroxysteroid dehydrogenase (AKR1C17): a member of the aldo-keto reductase family highly expressed in kidney cytosol (2007), Arch. Biochem. Biophys., 464, 122-129.
[Uwai 2008] Uwai, K.; Konno, N.; Yasuta, Y.; Takeshita, M. Electronic effects of para-substitution on acetophenones in the reaction of rat liver 3alpha-hydroxysteroid dehydrogenase (2008), Bioorg. Med. Chem., 16, 1084-1089.
[Cooper 2007] Cooper, W.C.; Jin, Y.; Penning, T.M. Elucidation of a complete kinetic mechanism for a mammalian hydroxysteroid dehydrogenase (HSD) and identification of all enzyme forms on the reaction coordinate: the example of rat liver 3alpha-HSD (AKR1C9) (2007), J. Biol. Chem., 282, 33484-33493.
[Chang 2007] Chang, Y.H.; Chuang, L.Y.; Hwang, C.C. Mechanism of proton transfer in the 3alpha-hydroxysteroid dehydrogenase/carbonyl reductase from Comamonas testosteroni (2007), J. Biol. Chem., 282, 34306-34314.
[Wang 2008] Wang, S.; Yang, Q.; Fung, K.M.; Lin, H.K. AKR1C2 and AKR1C3 mediated prostaglandin D2 metabolism augments the PI3K/Akt proliferative signaling pathway in human prostate cancer cells (2008), Mol. Cell. Endocrinol., 289, 60-66.
[Meyer 2008] Meyer, L.; Venard, C.; Schaeffer, V.; Patte-Mensah, C.; Mensah-Nyagan, A.G. The biological activity of 3alpha-hydroxysteroid oxido-reductase in the spinal cord regulates thermal and mechanical pain thresholds after sciatic nerve injury (2008), Neurobiol. Dis., 30, 30-41.
[Hwang 2009] Hwang, C.C.; Hsu, C.N.; Huang, T.J.; Chiou, S.J.; Hong, Y.R. Interactions across the interface contribute the stability of homodimeric 3alpha-hydroxysteroid dehydrogenase/carbonyl reductase (2009), Arch. Biochem. Biophys., 490, 36-41.
[Chang 2009] Chang, Y.H.; Huang, T.J.; Chuang, L.Y.; Hwang, C.C. Role of S114 in the NADH-induced conformational change and catalysis of 3alpha-hydroxysteroid dehydrogenase/carbonyl reductase from Comamonas testosteroni (2009), Biochim. Biophys. Acta, 1794, 1459-1466.
[Hidai 2009] Hidai, C.; Kitano, H.; Kokubun, S. The Del1 deposition domain can immobilize 3alpha-hydroxysteroid dehydrogenase in the extracellular matrix without interfering with enzymatic activity (2009), Bioprocess Biosyst. Eng., 32, 569-573.
[Chang 2010] Chang, Y.H.; Wang, C.Z.; Chiu, C.C.; Chuang, L.Y.; Hwang, C.C. Contributions of active site residues to cofactor binding and catalysis of 3alpha-hydroxysteroid dehydrogenase/carbonyl reductase (2010), Biochim. Biophys. Acta, 1804, 235-241.
[Yang 2015] Yang, H.; Fang, Y.; Wang, Z.; Zhang, L. One step affinity recovery of 3alpha-hydroxysteroid dehydrogenase from cloned Escherichia coli (2015), J. Chromatogr. B, 991, 79-84.
[Yunes 2015] Yunes, R.; Casas, S.; Gaglio, E.; Cabrera, R. Progesterone exerts a neuromodulatory effect on turning behavior of hemiparkinsonian male rats: expression of 3alpha-hydroxysteroid oxidoreductase and allopregnanolone as suggestive of GABA A receptors involvement (2015), Parkinsons Dis., 2015, 431690.
[Hwang 2013] Hwang, C.C.; Chang, Y.H.; Lee, H.J.; Wang, T.P.; Su, Y.M.; Chen, H.W.; Liang, P.H. The catalytic roles of P185 and T188 and substrate-binding loop flexibility in 3alpha-hydroxysteroid dehydrogenase/carbonyl reductase from Comamonas testosteroni (2013), PLoS ONE, 8, e63594.
[Chen 2015] Chen, J.; Gao, X.; Hong, L.; Ma, L.; Li, Y. Expression, purification and functional characterization of a novel 3alpha-hydroxysteroid dehydrogenase from Pseudomonas aeruginosa (2015), Protein Expr. Purif., 115, 102-108.
[Hwang 2017] Hwang, C.C.; Chang, P.R.; Wang, T.P. Contribution of remote substrate binding energy to the enzymatic rate acceleration for 3alpha-hydroxysteroid dehydrogenase/carbonyl reductase (2017), Chem. Biol. Interact., 276, 133-140 .
[Hwang 2019] Hwang, C.C.; Chang, P.R.; Hsieh, C.L.; Chou, Y.H.; Wang, T.P. Thermodynamic analysis of remote substrate binding energy in 3alpha-hydroxysteroid dehydrogenase/carbonyl reductase catalysis (2019), Chem. Biol. Interact., 302, 183-189 .
[Guo 2017] Guo, J.; Li, L.; Zhou, S.; Su, Y.; Li, X.; Sun, J.; Ge, R.S. Butylated hydroxyanisole alters rat 5alpha-reductase and 3alpha-hydroxysteroid dehydrogenase Implications for influences of neurosteroidogenesis (2017), Neurosci. Lett., 653, 132-138 .